Betalain biosynthesis in Xylella fastidiosa
Subsystem of Oliveira2022 - GSM Model of the Xylella fastidiosa’s_iMS508 (BioModels MODEL2205020002), a genome-scale metabolic model of Xylella fastidiosa. It holds 12 reactions.

reaction | equation | compartment | EC | gene rule | PMID
R02962__cytop: Dopaquinone<=>2-Carboxy-2,3-dihydro-5,6-dihydroxyindole | Dopaquinone ⇌ 2-Carboxy-2,3-dihydro-5,6-dihydroxyindole | cytoplasmic | - | - | -
R08821__cytop: 2-Carboxy-2,3-dihydro-5,6-dihydroxyindole+Betalamicacid<=>Betanidin+H2O | Betalamic acid + 2-Carboxy-2,3-dihydro-5,6-dihydroxyindole ⇌ Betanidin + H2O | cytoplasmic | - | - | -
R08829__cytop: Dopaxanthinquinone<=>Betanidin | Dopaxanthin quinone ⇌ Betanidin | cytoplasmic | - | - | -
R08837__cytop: 4,5-seco-Dopa<=>Betalamicacid+H2O | 4,5-seco-Dopa ⇌ Betalamic acid + H2O | cytoplasmic | - | - | -
R08834__cytop: 2-Descarboxy-cyclo-dopa+Betalamicacid+H+<=>2-Descarboxy-betanidin+H2O | Betalamic acid + 2-Descarboxy-cyclo-dopa + H+ ⇌ 2-Descarboxy-betanidin + H2O | cytoplasmic | - | - | -
R08818__cytop: cyclo-Dopa-glucuronylglucoside+Betalamicacid<=>Amaranthin+H2O | Betalamic acid + cyclo-Dopa-glucuronylglucoside ⇌ Amaranthin + H2O | cytoplasmic | - | - | -
R08827__cytop: 3,4-Dihydroxy-L-phenylalanine+Betalamicacid<=>Dopaxanthin+H2O | Betalamic acid + 3,4-Dihydroxy-L-phenylalanine ⇌ Dopaxanthin + H2O | cytoplasmic | - | - | -
R08835__cytop: Dopamine+Betalamicacid<=>Miraxanthin-V+H2O | Betalamic acid + Dopamine ⇌ Miraxanthin-V + H2O | cytoplasmic | - | - | -
R08825__cytop: L-Tyrosine+Betalamicacid<=>PortulacaxanthinII+H2O | Betalamic acid + L-Tyrosine ⇌ Portulacaxanthin II + H2O | cytoplasmic | - | - | -
R08820__cytop: cyclo-Dopa5-O-glucoside+Betalamicacid<=>Betanin+H2O | Betalamic acid + cyclo-Dopa 5-O-glucoside ⇌ H2O + Betanin | cytoplasmic | - | - | -
R08831__cytop: 3-Methoxytyramine+Betalamicacid<=>3-Methoxytyramine-betaxanthin+H2O | Betalamic acid + 3-Methoxytyramine ⇌ 3-Methoxytyramine-betaxanthin + H2O | cytoplasmic | - | - | -
R08833__cytop: Dopaminequinone<=>2-Descarboxy-cyclo-dopa | Dopamine quinone ⇌ 2-Descarboxy-cyclo-dopa | cytoplasmic | - | - | -